Pathway figure: Graphical abstract
Paper: COVID-19 and Toll-Like Receptor 4 (TLR4): SARS-CoV-2 May Bind and Activate TLR4 to Increase ACE2 Expression, Facilitating Entry and Causing Hyperinflammation. Mohamed M. Aboudounya, et al. Mediators Inflamm. 2021;2021:8874339. PMC7811571, F1
Candidate Homo sapiens genes, from OCR of the figure and alias matching: AIR, TLR4, ACE2, NLRP3, IL1B
Candidate Mus musculus genes, from OCR of the figure and alias matching: Tlr4, Ace2, Nlrp3

Caption: Graphical abstract. Note that less pulmonary surfactant secretion leads to exposed TLR4 receptors on alveolar cells. HMGB1 released from lysed cells can also activate TLR4 causing excessive inflammation and fibrosis. The same model applies to a cardiac cell, except that there would be no pulmonary surfactants, and instead of the outside air, it would be the extracellular matrix. In the heart, TLR4 activation by the SARS-CoV-2 virus and/or DAMPs released from infected, necrotic cells or even upregulated at sites of injury may also cause abnormal signalling towards the canonical proinflammatory pathway rather than the alternative anti-inflammatory pathway. This would cause viral myocarditis. TLR4 activation also decreases the contractility of cardiomyocytes. In addition, SARS-CoV-2 may activate TLR4 to increase PI3K/Akt signalling in infected cells, preventing apoptosis and thus increasing time for viral replication. Aberrant inflammatory signalling could also be extended to other tissues expressing TLR4, such as the skin and kidney, where the virus would therefore cause multiple-organ injury.
